Reaction: S-Adenosyl-L-methionine + Avermectin B2b aglycone <-> S-Adenosyl-L-homocysteine + Avermectin A2b aglycone (SABIO-RK)